EC 2.1.1.63: methylated-DNA--[protein]-cysteine S-methyltransferase

Other names: 6-O-methylguanine-DNA methyltransferase; O-6-methylguanine-DNA-alkyltransferase
Class: Transferases (EC 2.-.-.-) > Transferring one-carbon groups (EC 2.1.-.-) > Methyltransferases (EC 2.1.1.-)
Reaction catalysed:
- a 6-O-methyl-2'-deoxyguanosine in DNA + L-cysteinyl-[protein] = S-methyl-L-cysteinyl-[protein] + a 2'-deoxyguanosine in DNA
- a 4-O-methyl-thymidine in DNA + L-cysteinyl-[protein] = a thymidine in DNA + S-methyl-L-cysteinyl-[protein]
Rhea reactions: a 6-O-methyl-2'-deoxyguanosine in DNA + L-cysteinyl-[protein] = S-methyl-L-cysteinyl-[protein] + a 2'-deoxyguanosine in DNA (RHEA:24000); a 4-O-methyl-thymidine in DNA + L-cysteinyl-[protein] = a thymidine in DNA + S-methyl-L-cysteinyl-[protein] (RHEA:53428)
Comments:
- This protein is involved in the repair of methylated DNA.
- Unlike EC 3.2.2.20 and EC 3.2.2.21, which remove the methylated base leaving an apurinic/apyrimidinic site, this enzyme transfers the methyl group from the methylated DNA to an internal cysteine residue, leaving an intact nucleotide.
- Since the methyl transfer is irreversible, the enzyme can only catalyze a single turnover.
Cofactors recorded on its proteins: Zn(2+) (8)

Swiss-Prot proteins (56 in 53 organisms):
- Acanthamoeba polyphaga mimivirus (APMV): MGMT (Q5UNU9)
- Archaeoglobus fulgidus (strain ATCC 49558 / DSM 4304 / JCM 9628 / NBRC 100126 / VC-16): ogt (O27970)
- Bacillus subtilis (strain 168): adaB (P19220), ogt (P11742)
- Bos taurus (Bovine): MGMT (P29177)
- Candida albicans (strain SC5314 / ATCC MYA-2876) (Yeast): MGT1 (Q5A0Y8)
- Candida glabrata (strain ATCC 2001 / BCRC 20586 / JCM 3761 / NBRC 0622 / NRRL Y-65 / CBS 138) (Yeast) (Nakaseomyces glabratus): MGT1 (Q6FNR0)
- Canis lupus familiaris (Dog) (Canis familiaris): MGMT (Q6TDU1)
- Cricetulus griseus (Chinese hamster) (Cricetulus barabensis griseus): MGMT (P26186)
- Debaryomyces hansenii (strain ATCC 36239 / CBS 767 / BCRC 21394 / JCM 1990 / NBRC 0083 / IGC 2968) (Yeast) (Torulaspora hansenii): MGT1 (Q6BVY4)
- Escherichia coli (strain K12): ada (P06134), ogt (P0AFH0)
- Haemophilus influenzae (strain ATCC 51907 / DSM 11121 / KW20 / Rd): ogt (P44687)
- Homo sapiens (Human): MGMT (P16455)
- Kluyveromyces lactis (strain ATCC 8585 / CBS 2359 / DSM 70799 / NBRC 1267 / NRRL Y-1140 / WM37) (Yeast) (Candida sphaerica): MGT1 (Q6CPW2)
- Lodderomyces elongisporus (strain ATCC 11503 / CBS 2605 / JCM 1781 / NBRC 1676 / NRRL YB-4239) (Yeast) (Saccharomyces elongisporus): MGT1 (A5E7M8)
- Metallosphaera sedula (strain ATCC 51363 / DSM 5348 / JCM 9185 / NBRC 15509 / TH2): ogt (A4YH39)
- Methanocaldococcus jannaschii (strain ATCC 43067 / DSM 2661 / JAL-1 / JCM 10045 / NBRC 100440) (Methanococcus jannaschii): ogt (Q58924)
- Methanocaldococcus vulcanius (strain ATCC 700851 / DSM 12094 / M7) (Methanococcus vulcanius): ogt (C9RE37)
- Methanopyrus kandleri (strain AV19 / DSM 6324 / JCM 9639 / NBRC 100938): ogt (Q8TZ11)
- Methanosarcina acetivorans (strain ATCC 35395 / DSM 2834 / JCM 12185 / C2A): ogt (Q8TI34)
- Methanosarcina barkeri (strain Fusaro / DSM 804): ogt (Q46EW4)
- Methanosarcina mazei (strain ATCC BAA-159 / DSM 3647 / Goe1 / Go1 / JCM 11833 / OCM 88) (Methanosarcina frisia): ogt (Q8PY44)
- Methanothermobacter thermautotrophicus (strain ATCC 29096 / DSM 1053 / JCM 10044 / NBRC 100330 / Delta H) (Methanobacterium thermoautotrophicum): ogt (O26715)
- Mus musculus (Mouse): Mgmt (P26187)
- Mycobacterium bovis (strain ATCC BAA-935 / AF2122/97): ogt (P0A697)
- Mycobacterium leprae (strain TN): ogt (P52982)
- Mycobacterium tuberculosis (strain ATCC 25618 / H37Rv): ogt (P9WJW5)
- Mycobacterium tuberculosis (strain CDC 1551 / Oshkosh): ogt (P9WJW4)
- Mycolicibacterium paratuberculosis (strain ATCC BAA-968 / K-10) (Mycobacterium paratuberculosis): ogt (Q9ZET8)
- Pyrobaculum aerophilum (strain ATCC 51768 / DSM 7523 / JCM 9630 / CIP 104966 / NBRC 100827 / IM2): ogt (O93728)
- Pyrococcus abyssi (strain GE5 / Orsay): ogt (Q9V1N7)
- Pyrococcus furiosus (strain ATCC 43587 / DSM 3638 / JCM 8422 / Vc1): ogt (Q8TZV2)
- Pyrococcus horikoshii (strain ATCC 700860 / DSM 12428 / JCM 9974 / NBRC 100139 / OT-3): ogt (O59499)
- Pyrococcus sp. (strain NA2): ogt (F4HK38)
- Rattus norvegicus (Rat): Mgmt (P24528)
- Saccharolobus islandicus (strain L.S.2.15 / Lassen #1) (Sulfolobus islandicus): ogt (C3MKT6)
- Saccharolobus islandicus (strain M.14.25 / Kamchatka #1) (Sulfolobus islandicus): ogt (C3MUC6)
- Saccharolobus islandicus (strain M.16.27) (Sulfolobus islandicus): ogt (C3N1B4)
- Saccharolobus islandicus (strain M.16.4 / Kamchatka #3) (Sulfolobus islandicus): ogt (C4KKV8)
- Saccharolobus islandicus (strain Y.G.57.14 / Yellowstone #1) (Sulfolobus islandicus): ogt (C3N9B4)
- Saccharolobus islandicus (strain Y.N.15.51 / Yellowstone #2) (Sulfolobus islandicus): ogt (C3NMY2)
- Saccharolobus solfataricus (strain ATCC 35092 / DSM 1617 / JCM 11322 / P2) (Sulfolobus solfataricus): ogt (Q97VW7)
- Saccharomyces cerevisiae (strain ATCC 204508 / S288c) (Baker's yeast): MGT1 (P26188)
- Saccharomyces cerevisiae (strain YJM789) (Baker's yeast): MGT1 (A6ZXD3)
- Salmonella typhi: ogt (P0A2U1)
- Salmonella typhimurium (strain LT2 / SGSC1412 / ATCC 700720): ada (P26189), ogt (P0A2U0)
- Scheffersomyces stipitis (strain ATCC 58785 / CBS 6054 / NBRC 10063 / NRRL Y-11545) (Yeast) (Pichia stipitis): MGT1 (A3LZM4)
- Shigella flexneri: ogt (P0AFH1)
- Sulfolobus acidocaldarius (strain ATCC 33909 / DSM 639 / JCM 8929 / NBRC 15157 / NCIMB 11770): ogt (Q4J9C6)
- Sulfurisphaera tokodaii (strain DSM 16993 / JCM 10545 / NBRC 100140 / 7) (Sulfolobus tokodaii): ogt (Q973C7)
- Thermococcus barophilus (strain DSM 11836 / MP): ogt (F0LIT8)
- Thermococcus gammatolerans (strain DSM 15229 / JCM 11827 / EJ3): ogt (C5A3L5)
- Thermococcus kodakarensis (strain ATCC BAA-918 / JCM 12380 / KOD1) (Pyrococcus kodakaraensis (strain KOD1)): ogt (O74023)
- Thermococcus sibiricus (strain DSM 12597 / MM 739): ogt (C6A382)
